Kinetic measurements of one enzymatic reaction
Mycobacterium tuberculosis: D-glycero-alpha-D-manno-heptose-7-phosphate kinase (EC 2.7.1.168), hddA (O53637). Source: Structural studies on Mycobacterium tuberculosis HddA enzyme using small angle X-ray scattering and dynamics simulation techniques (PMID 33412198).
  - forward direction

Reaction: ATP + D-Glycero-alpha-D-manno-heptose 7-phosphate <-> ADP + H+ + D-Glycero-alpha-D-manno-heptose 1,7-bisphosphate (SABIO-RK)